Possible Homo sapiens genes, matched automatically to the figure's text: CTNNB1, GSK3B, APC, JUN, CP, LRP6, LRP5

Caption: Wnt signaling pathways. (A) Canonical Wnt/ß-catenin pathway OFF: In the absence of Wnt binding to Frizzled (Fz) receptors and LRP5/6 co-receptors, ß-catenin interacts with the destruction complex (CK1, GSK3β, Axin1 and APC), resulting in its phosphorylation by Gsk3ß and CK1 and its subsequent degradation by the proteasome. (B) Canonical Wnt/ß-catenin pathway ON: When a Wnt ligand binds to LRP5/6 and Fz receptors, the scaffold protein Disheveled (Dvl) recruits Axin1 and the kinases CK1 and GSK3ß to the membrane, disrupting the destruction complex and impairing ß-catenin phosphorylation and degradation. ß-catenin accumulates in the cytoplasm and subsequently translocates to the nucleus, where it acts as an activator of TCF/LEF-mediated transcription of Wnt target genes. (C) The Planar Cell Polarity (PCP) pathway: The PCP does not require LRP5/6 and is ß-catenin-independent. When Wnts bind to Fz receptors, Dvl is activated, resulting in increased activation of ROCK and JNK through the small GTPases RhoA and Rac1, respectively. Changes in ROCK activity induce actin remodeling, and JNK activation can promote gene transcription via Jun phosphorylation. The palmitate group in Wnt ligands is indicated as a yellow tail. CK1, casein kinase 1; GSK3ß, glycogen synthase kinase 3β; Axin1, axis inhibition protein 1; APC, adenomatous polyposis coli; TCF, T-cell factor; LEF, lymphocyte-enhancer-binding factor; Rock, Rho associated coiled-coil-containing protein kinase 1; RhoA, RAS homolog gene-family member A; JNK, Jun N-terminal kinase.
Paper: Wnt Signaling Deregulation in the Aging and Alzheimer’s Brain. Ernest Palomer, et al. Front Cell Neurosci. 2019;13:227. PMC6538920, F1
Pathway figure: Wnt signaling pathways
